Relations of Homo sapiens RBM26-AS1 in Comparative Toxicogenomics Database, through Pathway Commons

RBM26-AS1 is affected by N,N-diethyl-m-toluamide [PMID 28991164]; aristolochic acid A [PMID 33212167]; fipronil [PMID 28991164]; methylmercury chloride [PMID 28001369]; nickel atom [PMID 24768652]; perfluorohexanesulfonic acid [PMID 25812627]; perfluorooctanoic acid [PMID 25812627]; tris(2-butoxyethyl) phosphate [PMID 29024780]; valproic acid [PMID 26272509].